Organism: Homo sapiens

Regulation collected from pathway and interaction resources:
- ACVR1 (Activin receptor type-1) acts on [this gene product] [HPRD, PhosphoPoint; PMID 15761153]
- BMPR1B (Bone morphogenetic protein receptor type-1B) acts on [this gene product] [HPRD, PhosphoPoint; PMID 15761153]
- KIF1C (Kinesin-like protein KIF1C) activates [this gene product] [SIGNOR; PMID 20360680]
- TGFBR1 (TGF-beta receptor type-1) acts on [this gene product] [HPRD, PhosphoPoint; PMID 15761153]
- hsa-miR-122a;hsa-miR-122 targets the mRNA of [this gene product] [miRTarBase; PMID 19296470]
- Binding partners, no direction known: APBA1 [IntAct, Lit-BM-17; PMID 23737971]; COG6 [HuRI, IntAct; PMID 27107012, 32296183]; ERC1 [HPRD, SPIKE; PMID 11929610, 16189514]; RAP1GDS1 [HINT, HuRI; PMID 33961781]

Intercellular roles and location: intracellular

Target: RAB6B
Identifier: Q9NRW1
Protein name: Ras-related protein Rab-6B